CD36, a signaling receptor and fatty acid transporter that regulates immune cell metabolism and fate
CD36, a signaling receptor and fatty acid transporter that regulates immune cell metabolism and fate. Yiliang Chen, et al. J Exp Med. 2022 Jun 6;219(6):e20211314. PMC9022290, F1

CD36 functions as both a signal transducer and fatty acid transporter. In response to extracellular signals such as DAMPs, CD36 assembles and interacts with other membrane receptors, including NKA, TLRs, integrins, and tetraspanins, forming distinct signaling complexes. The signaling complexes subsequently relay the signals to various downstream effectors including SFKs, MAPK, AMPK, guanine nucleotide exchange factor Vav, and the NOX family of nicotinamide adenine dinucleotide phosphate oxidases. Activation of these effectors leads to ROS production as well as transcription factor activation, including PPAR-γ and NF-κB. Meanwhile, CD36 also binds with LCFAs and facilitates their transport across the plasma membrane, which impacts fatty acid metabolism and may contribute to activation of the PPAR-γ pathway. The dual functions of CD36 eventually integrate, leading to different cellular responses such as migration, immune activation, differentiation, and cell growth/death.
